Reaction: H(+) [side 1] + ADP [side 1] + hexadecenoyl-CoA [side 1] + phosphate [side 1] = ATP [side 1] + hexadecenoyl-CoA [side 2] + H2O [side 1]
Mass and charge balanced. Transport between compartments.

The same reaction in each source database:
- ModelSEED: H2O [inside] + ATP [inside] + Hexadecenoyl-CoA [outside] = ADP [inside] + Phosphate [inside] + H+ [inside] + Hexadecenoyl-CoA [inside]

Names: fatty acyl-CoA peroxisomal transport via ABC system; FA161COAabcp; fatty acyl-CoA transport via ABC system

Source identifiers: ModelSEED rxn09847
MetaNetX MNXR136131
